# transcription factor SOX1/3/14/21 (SOX group B)
KEGG ortholog K09267
Symbol: SOX1S

Diseases:
Growth hormone deficiency (H00254)
Septo-optic dysplasia (H00544)
46,XX testicular disorder of sex development (H00598)
X-linked syndromic intellectual developmental disorder (H00658)
X-linked panhypopituitarism (H02038)

Functional classification:
KEGG Orthology (KO) > Brite Hierarchies > Protein families: genetic information processing > Transcription factors
Transcription factors > Eukaryotic type > beta-Scaffold factors with minor groove contacts > HMG SOX

Genes in model organisms:
Homo sapiens (human): SOX21, SOX1, SOX3, SOX14
Mus musculus (house mouse): Sox1, Sox14, Sox3, Sox21
Drosophila melanogaster (fruit fly): SoxN, Sox21b, D, Sox21a
Caenorhabditis elegans (nematode): sox-3
Rattus norvegicus (rat): Sox1, Sox14, Sox21, Sox3
Danio rerio (zebrafish): LOC103910042, sox3, sox21a, sox21b, sox1a, sox14, sox1b

References:
Bowles J et al. Phylogeny of the SOX family of developmental transcription factors based on sequence and structural indicators. Dev Biol 227:239-55 (2000) doi:10.1006/dbio.2000.9883
